Curated chemical-gene interactions, Comparative Toxicogenomics Database
Organism: Cavia

The compound results in decreased expression of protein:
- CALCA, TAC1 (PMID 8880101)

The compound affects the activity of protein:
- HNMT (PMID 8534489)

The compound results in increased expression of mRNA:
- HNMT (PMID 8534489)

Compound: Nitrogen Dioxide (MeSH D009585)
